Protein ubiquitination in Gallus gallus (Chicken)

Class: Protein modification

Member: Anaphase-promoting complex subunit 5, gene ANAPC5, UniProt Q5ZKK3
  Location: Nucleus. Cytoplasm, cytoskeleton, spindle
  Function: Component of the anaphase promoting complex/cyclosome (APC/C), a cell cycle-regulated E3 ubiquitin ligase that controls progression through mitosis and the G1 phase of the cell cycle. The APC/C complex acts by mediating ubiquitination and subsequent degradation of target proteins: it mainly mediates the formation of 'Lys-11'-linked polyubiquitin chains and, to a lower extent, the formation of 'Lys-48'- and 'Lys-63'-linked polyubiquitin chains. The APC/C complex catalyzes assembly of branched 'Lys-11'-/'Lys-48'-linked branched ubiquitin chains on target proteins.
  Evidence for the pathway: by similarity
Member: E3 ubiquitin-protein ligase CBL, gene CBL, UniProt Q98TY6, EC 2.3.2.27
  S-ubiquitinyl-[E2 ubiquitin-conjugating enzyme]-L-cysteine + [acceptor protein]-L-lysine = [E2 ubiquitin-conjugating enzyme]-L-cysteine + N(6)-ubiquitinyl-[acceptor protein]-L-lysine.
  Evidence for the pathway: by sequence model
Member: E3 ubiquitin-protein ligase Hakai, gene CBLL1, UniProt Q5ZHZ4, EC 2.3.2.27
  S-ubiquitinyl-[E2 ubiquitin-conjugating enzyme]-L-cysteine + [acceptor protein]-L-lysine = [E2 ubiquitin-conjugating enzyme]-L-cysteine + N(6)-ubiquitinyl-[acceptor protein]-L-lysine.
  Location: Nucleus speckle. Nucleus, nucleoplasm
  Function: E3 ubiquitin-protein ligase that mediates ubiquitination of several tyrosine-phosphorylated Src substrates. Associated component of the WMM complex, a complex that mediates N6-methyladenosine (m6A) methylation of RNAs, a modification that plays a role in the efficiency of mRNA splicing and RNA processing.
  Evidence for the pathway: by similarity
Member: Cytokine-inducible SH2-containing protein, gene CISH, UniProt Q9PW70
  Function: SOCS family proteins form part of a classical negative feedback system that regulates cytokine signal transduction. CIS is involved in the negative regulation of cytokines that signal through the JAK-STAT5 pathway such as erythropoietin, prolactin and interleukin 3 (IL3) receptor. Inhibits STAT5 trans-activation by suppressing its tyrosine phosphorylation. May be a substrate-recognition component of a SCF-like ECS (Elongin BC-CUL2/5-SOCS-box protein) E3 ubiquitin-protein ligase complex which mediates the ubiquitination and subsequent proteasomal degradation of target proteins (By similarity).
Member: Protein cereblon, gene CRBN, UniProt P0CF65
  Location: Cytoplasm. Nucleus
  Function: Substrate recognition component of a DCX (DDB1-CUL4-X-box) E3 protein ligase complex that mediates the ubiquitination and subsequent proteasomal degradation of target proteins, such as MEIS2 (Probable). Normal degradation of key regulatory proteins is required for normal limb outgrowth and expression of the fibroblast growth factor FGF8 (PubMed:20223979). Maintains presynaptic glutamate release and consequently cognitive functions, such as memory and learning, by negatively regulating large-conductance calcium-activated potassium (BK) channels in excitatory neurons. Likely to function by regulating the assembly and neuronal surface expression of BK channels via its interaction with KCNT1 (By similarity). May also be involved in regulating anxiety-like behaviors via a BK channel-independent mechanism (By similarity).
  Evidence for the pathway: by similarity
Member: DDB1- and CUL4-associated factor 12, gene DCAF12, UniProt Q5F3R7
  Location: Cytoplasm. Cytoplasm, cytoskeleton, microtubule organizing center, centrosome. Nucleus
  Function: Substrate-recognition component of a DCX (DDB1-CUL4-X-box) E3 ubiquitin-protein ligase complex of the DesCEND (destruction via C-end degrons) pathway, which recognizes a C-degron located at the extreme C terminus of target proteins, leading to their ubiquitination and degradation. The C-degron recognized by the DesCEND pathway is usually a motif of less than ten residues and can be present in full-length proteins, truncated proteins or proteolytically cleaved forms. The DCX(DCAF12) complex specifically recognizes proteins with a diglutamate (Glu-Glu) at the C-terminus leading to their ubiquitination and degradation. Also directly recognizes the C-terminal glutamate-leucine (Glu-Leu) degron as an alternative degron in proteins leading to their ubiquitination and degradation.
  Evidence for the pathway: by similarity
Member: DDB1- and CUL4-associated factor 13, gene DCAF13, UniProt Q5ZLK1
  Location: Nucleus, nucleolus
  Function: Part of the small subunit (SSU) processome, first precursor of the small eukaryotic ribosomal subunit. During the assembly of the SSU processome in the nucleolus, many ribosome biogenesis factors, an RNA chaperone and ribosomal proteins associate with the nascent pre-rRNA and work in concert to generate RNA folding, modifications, rearrangements and cleavage as well as targeted degradation of pre-ribosomal RNA by the RNA exosome.
  Function: Substrate-recognition component of a DCX (DDB1-CUL4-X-box) E3 ubiquitin-protein ligase complex.
Member: DET1- and DDB1-associated protein 1, gene DDA1, UniProt Q5ZK14
  Function: Functions as a component of numerous distinct DCX (DDB1-CUL4-X-box) E3 ubiquitin-protein ligase complexes which mediate the ubiquitination and subsequent proteasomal degradation of target proteins. In the DCX complexes, acts as a scaffolding subunit required to stabilize the complex.
  Evidence for the pathway: by similarity
Member: DNA damage-binding protein 1, gene DDB1, UniProt Q805F9
  Location: Cytoplasm. Nucleus
  Function: Protein, which is both involved in DNA repair and protein ubiquitination, as part of the UV-DDB complex and DCX (DDB1-CUL4-X-box) complexes, respectively (By similarity). Core component of the UV-DDB complex (UV-damaged DNA-binding protein complex), a complex that recognizes UV-induced DNA damage and recruit proteins of the nucleotide excision repair pathway (the NER pathway) to initiate DNA repair (By similarity). The UV-DDB complex may recognize UV-induced DNA damage and recruit proteins of the nucleotide excision repair pathway (the NER pathway) to initiate DNA repair (By similarity). Also functions as a component of numerous distinct DCX (DDB1-CUL4-X-box) E3 ubiquitin-protein ligase complexes which mediate the ubiquitination and subsequent proteasomal degradation of target proteins (Probable). The functional specificity of the DCX E3 ubiquitin-protein ligase complex is determined by the variable substrate recognition component recruited by DDB1 (By similarity). May play a role in the regulation of the circadian clock (By similarity).
  Evidence for the pathway: curator inference (PMID:25043012)
Member: DNA damage-binding protein 2, gene DDB2, UniProt Q5ZJL7
  Location: Nucleus. Chromosome
  Function: Protein, which is both involved in DNA repair and protein ubiquitination, as part of the UV-DDB complex and DCX (DDB1-CUL4-X-box) complexes, respectively. Core component of the UV-DDB complex (UV-damaged DNA-binding protein complex), a complex that recognizes UV-induced DNA damage and recruit proteins of the nucleotide excision repair pathway (the NER pathway) to initiate DNA repair. The UV-DDB complex preferentially binds to cyclobutane pyrimidine dimers (CPD), 6-4 photoproducts (6-4 PP), apurinic sites and short mismatches. Also functions as the substrate recognition module for the DCX (DDB2-CUL4-X-box) E3 ubiquitin-protein ligase complex DDB2-CUL4-ROC1 (also known as CUL4-DDB-ROC1 and CUL4-DDB-RBX1). The DDB2-CUL4-ROC1 complex may ubiquitinate histone H2A, histone H3 and histone H4 at sites of UV-induced DNA damage. The ubiquitination of histones may facilitate their removal from the nucleosome and promote subsequent DNA repair.
Member: Denticleless protein homolog, gene DTL, UniProt Q5ZJW8
  Location: Nucleus. Cytoplasm, cytoskeleton, microtubule organizing center, centrosome. Chromosome
  Function: Substrate-specific adapter of a DCX (DDB1-CUL4-X-box) E3 ubiquitin-protein ligase complex required for cell cycle control, DNA damage response and translesion DNA synthesis. The DCX(DTL) complex, also named CRL4(CDT2) complex, mediates the polyubiquitination and subsequent degradation of CDT1, CDKN1A/p21(CIP1), KMT5A and SDE2. CDT1 degradation in response to DNA damage is necessary to ensure proper cell cycle regulation of DNA replication. CDKN1A/p21(CIP1) degradation during S phase or following UV irradiation is essential to control replication licensing. KMT5A degradation is also important for a proper regulation of mechanisms such as TGF-beta signaling, cell cycle progression, DNA repair and cell migration. Most substrates require their interaction with PCNA for their polyubiquitination: substrates interact with PCNA via their PIP-box, and those containing the 'K+4' motif in the PIP box, recruit the DCX(DTL) complex, leading to their degradation. In undamaged proliferating cells, the DCX(DTL) complex also promotes the 'Lys-164' monoubiquitination of PCNA, thereby being involved in PCNA-dependent translesion DNA synthesis (By similarity). May play a role in the regulation of the circadian clock (By similarity).
Member: F-box DNA helicase 1, gene FBH1, UniProt F1ND48, EC 5.6.2.4
  Couples ATP hydrolysis with the unwinding of duplex DNA by translocating in the 3'-5' direction.
  ATP + H2O = ADP + phosphate + H(+) [RHEA:13065]
  Location: Nucleus. Chromosome
  Evidence for the pathway: by similarity
Member: Protein fem-1 homolog B, gene FEM1B, UniProt Q5ZM55
  Location: Cytoplasm. Nucleus
  Function: Substrate-recognition component of a Cul2-RING (CRL2) E3 ubiquitin-protein ligase complex of the DesCEND (destruction via C-end degrons) pathway, which recognizes a C-degron located at the extreme C terminus of target proteins, leading to their ubiquitination and degradation. The C-degron recognized by the DesCEND pathway is usually a motif of less than ten residues and can be present in full-length proteins, truncated proteins or proteolytically cleaved forms. The CRL2(FEM1B) complex specifically recognizes proteins ending with -Gly-Leu-Asp-Arg, leading to their ubiquitination and degradation.
  Evidence for the pathway: by similarity
Member: G2/M phase-specific E3 ubiquitin-protein ligase, gene G2E3, UniProt Q5F4A1, EC 2.3.2.26
  S-ubiquitinyl-[E2 ubiquitin-conjugating enzyme]-L-cysteine + [acceptor protein]-L-lysine = [E2 ubiquitin-conjugating enzyme]-L-cysteine + N(6)-ubiquitinyl-[acceptor protein]-L-lysine.
  Location: Nucleus. Chromosome. Nucleus, nucleolus. Cytoplasm
  Function: E3 ubiquitin-protein ligase involved in the establishment of constitutive heterochromatin at pericentric regions by catalyzing histone H3 'Lys-14' monoubiquitination (H3K14ub). H3K14ub represents a specific tag for heterochromatin formation by facilitating the deposition of histone H3 trimethylated at 'Lys-9' (H3K9me3). Highly expressed in G2/M phase and associates with mitotic chromosomes in an RNA-dependent manner to catalyze H3K14ub, thereby promoting recruitment of SUV39H (SUV39H1 and/or SUV39H2) and subsequent recruitment of HP1 (CBX1, CBX3 and/or CBX5) proteins to methylated histones.
  Evidence for the pathway: by similarity
Member: E3 ubiquitin-protein ligase HACE1, gene HACE1, UniProt E1C656, EC 2.3.2.26
  S-ubiquitinyl-[E2 ubiquitin-conjugating enzyme]-L-cysteine + [acceptor protein]-L-lysine = [E2 ubiquitin-conjugating enzyme]-L-cysteine + N(6)-ubiquitinyl-[acceptor protein]-L-lysine.
  Location: Golgi apparatus, Golgi stack membrane. Cytoplasm. Endoplasmic reticulum
  Function: E3 ubiquitin-protein ligase involved in Golgi membrane fusion and regulation of small GTPases. Acts as a regulator of Golgi membrane dynamics during the cell cycle: recruited to Golgi membrane by Rab proteins and regulates postmitotic Golgi membrane fusion. Acts by mediating ubiquitination during mitotic Golgi disassembly, ubiquitination serving as a signal for Golgi reassembly later, after cell division.
  Evidence for the pathway: by similarity
Member: Kelch-like protein 13, gene KLHL13, UniProt Q5ZLD3
  Function: Substrate-specific adapter of a BCR (BTB-CUL3-RBX1) E3 ubiquitin-protein ligase complex required for mitotic progression and cytokinesis. The BCR(KLHL9-KLHL13) E3 ubiquitin ligase complex mediates the ubiquitination of AURKB and controls the dynamic behavior of AURKB on mitotic chromosomes and thereby coordinates faithful mitotic progression and completion of cytokinesis (By similarity).
Member: Kelch-like protein 15, gene KLHL15, UniProt Q5ZJU2
  Location: Nucleus
  Function: Substrate-specific adapter for CUL3 E3 ubiquitin-protein ligase complex.
Member: Kelch-like protein 20, gene KLHL20, UniProt Q5ZKD9
  Location: Cytoplasm, perinuclear region. Golgi apparatus, trans-Golgi network. Cell projection, axon. Cell projection, dendrite
  Function: Substrate-specific adapter of a BCR (BTB-CUL3-RBX1) E3 ubiquitin-protein ligase complex involved in interferon response and anterograde Golgi to endosome transport. The BCR(KLHL20) E3 ubiquitin ligase complex mediates the ubiquitination of target proteins, leading to their degradation by the proteasome. It also specifically mediates 'Lys-33'-linked ubiquitination (By similarity).
Member: Kelch-like protein 7, gene KLHL7, UniProt Q5ZI33
  Location: Nucleus. Cytoplasm
  Function: Substrate-specific adapter of a BCR (BTB-CUL3-RBX1) E3 ubiquitin ligase complex. The BCR(KLHL7) complex acts by mediating ubiquitination and subsequent degradation of substrate proteins. Probably mediates 'Lys-48'-linked ubiquitination (By similarity).
Member: E3 ubiquitin-protein ligase listerin, gene LTN1, UniProt E1C231, EC 2.3.2.27
  S-ubiquitinyl-[E2 ubiquitin-conjugating enzyme]-L-cysteine + [acceptor protein]-L-lysine = [E2 ubiquitin-conjugating enzyme]-L-cysteine + N(6)-ubiquitinyl-[acceptor protein]-L-lysine.
  Location: Cytoplasm, cytosol
  Evidence for the pathway: by similarity
Member: E3 ubiquitin-protein ligase MARCHF5, gene MARCHF5, UniProt Q5ZJ41, EC 2.3.2.27
  S-ubiquitinyl-[E2 ubiquitin-conjugating enzyme]-L-cysteine + [acceptor protein]-L-lysine = [E2 ubiquitin-conjugating enzyme]-L-cysteine + N(6)-ubiquitinyl-[acceptor protein]-L-lysine.
  Location: Mitochondrion outer membrane; Multi-pass membrane protein. Endoplasmic reticulum membrane; Multi-pass membrane protein
Member: E3 ubiquitin-protein ligase MIB2, gene MIB2, UniProt Q5ZIJ9, EC 2.3.2.27
  S-ubiquitinyl-[E2 ubiquitin-conjugating enzyme]-L-cysteine + [acceptor protein]-L-lysine = [E2 ubiquitin-conjugating enzyme]-L-cysteine + N(6)-ubiquitinyl-[acceptor protein]-L-lysine.
  Location: Cytoplasm
Member: E3 ubiquitin-protein ligase MSL2, gene MSL2, UniProt A0A1D5NVS8, EC 2.3.2.27
  S-ubiquitinyl-[E2 ubiquitin-conjugating enzyme]-L-cysteine + [acceptor protein]-L-lysine = [E2 ubiquitin-conjugating enzyme]-L-cysteine + N(6)-ubiquitinyl-[acceptor protein]-L-lysine.
  Location: Nucleus. Chromosome
  Function: Non-catalytic component of the MSL histone acetyltransferase complex, a multiprotein complex that mediates the majority of histone H4 acetylation at 'Lys-16' (H4K16ac), an epigenetic mark that prevents chromatin compaction (By similarity). The MSL complex is required for chromosome stability and genome integrity by maintaining homeostatic levels of H4K16ac (By similarity). MSL2 plays a key role in gene dosage by ensuring biallelic expression of a subset of dosage-sensitive genes, including many haploinsufficient genes (By similarity). Acts by promoting promoter-enhancer contacts, thereby preventing DNA methylation of one allele and creating a methylation-free environment for methylation-sensitive transcription factors such as SP1, KANSL1 and KANSL3 (By similarity). Also acts as an E3 ubiquitin ligase that promotes monoubiquitination of histone H2B at 'Lys-35' (H2BK34Ub), but not that of H2A (By similarity). Also involved in the DNA damage response by mediating ubiquitination of TP53/p53 and TP53BP1 (PubMed:23874665).
  Evidence for the pathway: by similarity
Member: Pre-mRNA-processing factor 19, gene PRPF19, UniProt Q5ZMA2, EC 2.3.2.27
  S-ubiquitinyl-[E2 ubiquitin-conjugating enzyme]-L-cysteine + [acceptor protein]-L-lysine = [E2 ubiquitin-conjugating enzyme]-L-cysteine + N(6)-ubiquitinyl-[acceptor protein]-L-lysine.
  Location: Nucleus. Nucleus, nucleoplasm. Cytoplasm, cytoskeleton, spindle. Cytoplasm. Lipid droplet
  Function: Ubiquitin-protein ligase which is mainly involved pre-mRNA splicing and DNA repair. Required for pre-mRNA splicing as component of the spliceosome. Core component of the PRP19C/Prp19 complex/NTC/Nineteen complex which is part of the spliceosome and participates in its assembly, its remodeling and is required for its activity.
  Evidence for the pathway: by similarity
Member: E3 ubiquitin-protein ligase RNF13, gene RNF13, UniProt Q90972, EC 2.3.2.27
  S-ubiquitinyl-[E2 ubiquitin-conjugating enzyme]-L-cysteine + [acceptor protein]-L-lysine = [E2 ubiquitin-conjugating enzyme]-L-cysteine + N(6)-ubiquitinyl-[acceptor protein]-L-lysine.
  Location: Endoplasmic reticulum membrane; Single-pass type I membrane protein. Late endosome membrane; Single-pass type I membrane protein. Lysosome membrane; Single-pass type I membrane protein. Nucleus inner membrane; Single-pass type I membrane protein
  Evidence for the pathway: by similarity
Member: E3 ubiquitin-protein ligase RNF152, gene RNF152, UniProt E1C2W7, EC 2.3.2.27
  S-ubiquitinyl-[E2 ubiquitin-conjugating enzyme]-L-cysteine + [acceptor protein]-L-lysine = [E2 ubiquitin-conjugating enzyme]-L-cysteine + N(6)-ubiquitinyl-[acceptor protein]-L-lysine.
  Location: Lysosome membrane; Single-pass membrane protein
  Evidence for the pathway: by similarity
Member: E3 ubiquitin-protein ligase RNF166, gene RNF166, UniProt Q5F3B2, EC 2.3.2.27
  S-ubiquitinyl-[E2 ubiquitin-conjugating enzyme]-L-cysteine + [acceptor protein]-L-lysine = [E2 ubiquitin-conjugating enzyme]-L-cysteine + N(6)-ubiquitinyl-[acceptor protein]-L-lysine.
  Location: Cytoplasm
  Function: E3 ubiquitin-protein ligase that promotes the ubiquitination of different substrates.
  Evidence for the pathway: by similarity
Member: E3 ubiquitin-protein ligase RNF185, gene RNF185, UniProt Q5ZIR9, EC 2.3.2.27
  S-ubiquitinyl-[E2 ubiquitin-conjugating enzyme]-L-cysteine + [acceptor protein]-L-lysine = [E2 ubiquitin-conjugating enzyme]-L-cysteine + N(6)-ubiquitinyl-[acceptor protein]-L-lysine.
  Location: Mitochondrion outer membrane; Multi-pass membrane protein. Endoplasmic reticulum membrane; Multi-pass membrane protein
  Function: E3 ubiquitin-protein ligase that regulates selective mitochondrial autophagy by mediating 'Lys-63'-linked polyubiquitination. Acts in the endoplasmic reticulum (ER)-associated degradation (ERAD) pathway, which targets misfolded proteins that accumulate in the endoplasmic reticulum (ER) for ubiquitination and subsequent proteasome-mediated degradation. Protects cells from ER stress-induced apoptosis. Responsible for the cotranslational ubiquitination and degradation of CFTR in the ERAD pathway. Also acts as a regulator of the innate antiviral response by catalyzing 'Lys-27'-linked polyubiquitination of CGAS, thereby promoting CGAS cyclic GMP-AMP synthase activity. Preferentially associates with the E2 enzymes UBE2J1 and UBE2J2 (By similarity).
  Evidence for the pathway: by similarity
Member: E3 ubiquitin-protein ligase BRE1A, gene RNF20, UniProt Q5ZLS3, EC 2.3.2.27
  S-ubiquitinyl-[E2 ubiquitin-conjugating enzyme]-L-cysteine + [acceptor protein]-L-lysine = [E2 ubiquitin-conjugating enzyme]-L-cysteine + N(6)-ubiquitinyl-[acceptor protein]-L-lysine.
  Location: Nucleus
  Function: Component of the RNF20/40 E3 ubiquitin-protein ligase complex that mediates monoubiquitination of 'Lys-120' of histone H2B (H2BK120ub1). H2BK120ub1 gives a specific tag for epigenetic transcriptional activation and is also prerequisite for histone H3 'Lys-4' and 'Lys-79' methylation (H3K4me and H3K79me, respectively).
Member: S-phase kinase-associated protein 1, gene SKP1, UniProt Q5ZKF5
  Function: Essential component of the SCF (SKP1-CUL1-F-box protein) ubiquitin ligase complex, which mediates the ubiquitination of proteins involved in cell cycle progression, signal transduction and transcription. In the SCF complex, serves as an adapter that links the F-box protein to CUL1. The functional specificity of the SCF complex depends on the F-box protein as substrate recognition component. SCF(BTRC) and SCF(FBXW11) direct ubiquitination of CTNNB1 and participate in Wnt signaling. SCF(FBXW11) directs ubiquitination of phosphorylated NFKBIA. SCF(BTRC) directs ubiquitination of NFKBIB, NFKBIE, ATF4, SMAD3, SMAD4, CDC25A, FBXO5, CEP68 and probably NFKB2. SCF(SKP2) directs ubiquitination of phosphorylated CDKN1B/p27kip and is involved in regulation of G1/S transition. SCF(SKP2) directs ubiquitination of ORC1, CDT1, RBL2, ELF4, CDKN1A, RAG2, FOXO1A, and probably MYC and TAL1. SCF(FBXW7) directs ubiquitination of cyclin E, NOTCH1 released notch intracellular domain (NICD), and probably PSEN1. SCF(FBXW2) directs ubiquitination of GCM1. SCF(FBXO32) directs ubiquitination of MYOD1. SCF(FBXO7) directs ubiquitination of BIRC2 and DLGAP5. SCF(FBXO33) directs ubiquitination of YBX1. SCF(FBXO11) directs ubiquitination of BCL6 and DTL but does not seem to direct ubiquitination of TP53. SCF(BTRC) mediates the ubiquitination of NFKBIA at 'Lys-21' and 'Lys-22'; the degradation frees the associated NFKB1-RELA dimer to translocate into the nucleus and to activate transcription. SCF(CCNF) directs ubiquitination of CCP110. SCF(FBXL3) and SCF(FBXL21) direct ubiquitination of CRY1 and CRY2. SCF(FBXO9) directs ubiquitination of TTI1 and TELO2. SCF(FBXO10) direct ubiquitination of BCL2. Core component of the Cul7-RING(FBXW8) ubiquitin ligase complex, which mediates the ubiquitination and subsequent proteasomal degradation of target proteins (By similarity).
Member: Suppressor of cytokine signaling 3, gene SOCS3, UniProt Q90X67
  Function: SOCS family proteins form part of a classical negative feedback system that regulates cytokine signal transduction. SOCS3 is involved in negative regulation of cytokines that signal through the JAK/STAT pathway. Inhibits cytokine signal transduction by binding to tyrosine kinase receptors including IL6ST/gp130, LIF, erythropoietin, insulin, IL12, GCSF and leptin receptors. Binding to JAK2 inhibits its kinase activity and regulates IL6 signaling. Suppresses fetal liver erythropoiesis. Regulates onset and maintenance of allergic responses mediated by T-helper type 2 cells (By similarity). Probable substrate recognition component of a SCF-like ECS (Elongin BC-CUL2/5-SOCS-box protein) E3 ubiquitin-protein ligase complex which mediates the ubiquitination and subsequent proteasomal degradation of target proteins (By similarity).
Member: BTB/POZ domain-containing adapter for CUL3-mediated RhoA degradation protein 2, gene TNFAIP1, UniProt Q5F3E8
  Location: Cytoplasm. Nucleus. Endosome
  Function: Substrate-specific adapter of a BCR (BTB-CUL3-RBX1) E3 ubiquitin-protein ligase complex involved in regulation of cytoskeleton structure. The BCR(TNFAIP1) E3 ubiquitin ligase complex mediates the ubiquitination of target proteins, leading to their degradation by the proteasome (By similarity).
Member: E3 ubiquitin-protein ligase TRIM71, gene TRIM71, UniProt Q1PRL4, EC 2.3.2.27
  S-ubiquitinyl-[E2 ubiquitin-conjugating enzyme]-L-cysteine + [acceptor protein]-L-lysine = [E2 ubiquitin-conjugating enzyme]-L-cysteine + N(6)-ubiquitinyl-[acceptor protein]-L-lysine.
  Location: Cytoplasm, P-body
Member: Ubiquitin-associated domain-containing protein 1, gene UBAC1, UniProt Q5ZJI9
  Location: Cytoplasm
  Function: Non-catalytic component of the KPC complex, a E3 ubiquitin-protein ligase complex that mediates polyubiquitination of target proteins, such as CDKN1B and NFKB1. Within the KPC complex, UBAC1 acts as an adapter that promotes the transfer of target proteins that have been polyubiquitinated by RNF123/KPC1 to the 26S proteasome.
  Evidence for the pathway: by similarity
Member: GATOR2 complex protein WDR24, gene WDR24, UniProt Q5ZMV9, EC 2.3.2.27
  S-ubiquitinyl-[E2 ubiquitin-conjugating enzyme]-L-cysteine + [acceptor protein]-L-lysine = [E2 ubiquitin-conjugating enzyme]-L-cysteine + N(6)-ubiquitinyl-[acceptor protein]-L-lysine.
  Regulation: The GATOR2 complex is negatively regulated by the upstream amino acid sensors CASTOR1 and SESN2, which sequester the GATOR2 complex in absence of amino acids. In the presence of abundant amino acids, GATOR2 is released from CASTOR1 and SESN2 and activated.
  Location: Lysosome membrane
  Function: Catalytic component of the GATOR2 complex, a multiprotein complex that acts as an activator of the amino acid-sensing branch of the mTORC1 signaling pathway. The GATOR2 complex indirectly activates mTORC1 through the inhibition of the GATOR1 subcomplex. GATOR2 probably acts as an E3 ubiquitin-protein ligase toward GATOR1. In the presence of abundant amino acids, the GATOR2 complex mediates ubiquitination of the NPRL2 core component of the GATOR1 complex, leading to GATOR1 inactivation. In the absence of amino acids, GATOR2 is inhibited, activating the GATOR1 complex. In addition to its role in regulation of the mTORC1 complex, promotes the acidification of lysosomes and facilitates autophagic flux. Within the GATOR2 complex, WDR24 constitutes the catalytic subunit that mediates 'Lys-6'-linked ubiquitination of NPRL2.
  Evidence for the pathway: by similarity
